Pathway figure: Ginkgolic acids inhibit migration in breast cancer cells by inhibition of NEMO sumoylation and NFKB activity
Paper: Ginkgolic acids inhibit migration in breast cancer cells by inhibition of NEMO sumoylation and NF-κB activity. Sami Hamdoun, et al. Oncotarget. 2017 May 23;8(21):35103-35115. PMC5471038, F9

Caption: The molecular effects are shown in red boxes.
